PP2A-mediated dephosphorylation of key metabolic factors

Organism: Homo sapiens
Source: Reactome R-HSA-163767; GO: regulation of gene expression (GO:0010468)

A member of the PP2A family of phosphatases dephosphorylates both cytosolic and nuclear forms of ChREBP (Carbohydrate Response Element Binding Protein). In the nucleus, dephosphorylated ChREBP complexes with MLX protein and binds to ChRE sequence elements in chromosomal DNA, activating transcription of genes involved in glycolysis and lipogenesis. The phosphatase is activated by Xylulose-5-phosphate, an intermediate of the pentose phosphate pathway (Kabashima et al. 2003). The rat enzyme has been purified to homogeneity and shown by partial amino acid sequence analysis to differ from previously described PP2A phosphatases (Nishimura and Uyeda 1995) - the human enzyme has not been characterized.
PMID: 12721358, 12684532, 7592845

Part of: Integration of energy metabolism

Steps (the source gives no order):

(1) Dephosphorylation of pChREBP (Thr 666) by PP2A
Inputs: p-T653-MLXIPL + H2O
Outputs: Pi + MLXIPL
Takes place in: nucleoplasm
Catalysed by: PP2A-ABdeltaC complex, phosphatidate phosphatase activity (EC 3.1.3.4)
Positive regulators: XY5P
At the beginning of this reaction, 1 molecule of 'pChREBP (Thr 666)' is present. At the end of this reaction, 1 molecule of 'Orthophosphate', and 1 molecule of 'ChREBP protein' are present.
This reaction takes place in the 'nucleus' and is mediated by the 'phosphatidate phosphatase activity' of 'PP2A-ABdeltaC complex'.
Where:
  p-T653-MLXIPL: with O-phospho-L-threonine at 653
  PP2A-ABdeltaC complex = complex of PP2A-subunit A, PP2A-catalytic subunit C, PPP2R5D
  PP2A-subunit A = any of PPP2R1A, PPP2R1B
  PP2A-catalytic subunit C = any of PPP2CA, PPP2CB
  XY5P = D-xylulose 5-phosphate(2-)
Leads on, in another pathway, to: Formation of ChREBP:MLX heterodimer (in ChREBP activates metabolic gene expression)

(2) Dephosphorylation of pChREBP (Ser 556) by PP2A
Inputs: p-S556-MLXIPL
Outputs: Pi + MLXIPL
Takes place in: nucleoplasm
Catalysed by: PP2A-ABdeltaC complex, phosphatidate phosphatase activity (EC 3.1.3.4)
At the beginning of this reaction, 1 molecule of 'pChREBP(Ser 556)' is present. At the end of this reaction, 1 molecule of 'Orthophosphate', and 1 molecule of 'ChREBP protein' are present.
This reaction takes place in the 'nucleus' and is mediated by the 'phosphatidate phosphatase activity' of 'PP2A-ABdeltaC complex'.
Where:
  p-S556-MLXIPL: with O-phospho-L-serine at 556
Leads on, in another pathway, to: Formation of ChREBP:MLX heterodimer (in ChREBP activates metabolic gene expression)

(3) PP2A complex dephosphorylates pPFKFB1
Inputs: p-PFKFB1 dimer + 2 H2O
Outputs: PFKFB1 dimer + 2 Pi
Takes place in: cytosol
Catalysed by: PP2A-ABdeltaC complex, protein serine/threonine phosphatase activity (active unit: PP2A-catalytic subunit C) (EC 3.1.3.16)
Positive regulators: XY5P
Cytosolic PP2A-ABdeltaC complex, activated by xylulose 5-phosphate (XYL5P), dephosphorylates p-PFKFB1 (Veech 2003).
Where:
  p-PFKFB1 dimer = complex of 2 p-S33-PFKFB1
  p-S33-PFKFB1: with O-phospho-L-serine at 33
  PFKFB1 dimer = complex of 2 PFKFB1
PMID: 12721358
Leads on, in another pathway, to: PFKFKB dimer phosphorylates Fru(6)P (in Regulation of glycolysis by fructose 2,6-bisphosphate metabolism)

(4) PP2A complex dephosphorylates pChREBP (MLXIPL)
Inputs: p-S196,T653-MLXIPL
Outputs: Pi + p-T653-MLXIPL
Takes place in: cytosol
Catalysed by: PP2A-ABdeltaC complex, protein serine/threonine phosphatase activity (active unit: PP2A-catalytic subunit C) (EC 3.1.3.16)
Positive regulators: XY5P
Cytosolic PP2A-ABdeltaC complex, activated by xylulose 5-phosphate (XYL5P), dephosphorylates pChREBP (MLXIPL) (Veech 2003).
Where:
  p-S196,T653-MLXIPL: with O-phospho-L-serine at 196, O-phospho-L-threonine at 653
PMID: 12721358
Leads on, in another pathway, to: Nuclear transport of pChREBP (Thr 666) protein (in PKA-mediated phosphorylation of key metabolic factors)

Participating genes (7): MLXIPL, PFKFB1, PPP2CA, PPP2CB, PPP2R1A, PPP2R1B, PPP2R5D